MNXR110796: 1,1-dichloroethylene,NADPH:oxygen oxidoreductase (RH-hydroxylating or -epoxidizing)

Reaction: H(+) (MNXM1) + 1,1-dichloroethene (MNXM5399) + O2 (MNXM735438) + NADPH (MNXM738702) = 2,2-Dichloroacetaldehyde (MNXM5432) + NADP(+) (MNXM5) + H2O (WATER)
Mass and charge balanced.
EC numbers: 1.14.14.-; 1.14.14.1 (unspecific monooxygenase)

The same reaction in each source database:
- KEGG R07088 (1,1-dichloroethylene,NADPH:oxygen oxidoreductase (RH-hydroxylating or -epoxidizing)): 1,1-Dichloroethylene + NADPH + Oxygen + H+ <=> 2,2-Dichloroacetaldehyde + NADP+ + H2O
- ModelSEED rxn04891 (1,1-dichloroethylene, NADPH:oxygen oxidoreductase (RH-hydroxylating or -epoxidizing); 1,1-Dichloroethylene, NADPH:oxygen oxidoreductase (RH-hydroxylating; R07088; or -epoxidizing)): NADPH + O2 + H+ + Vinylidene chloride = H2O + NADP + 2,2-Dichloroacetaldehyde
- VMH HMR_7088: O2 + h + Nicotinamide adenine dinucleotide phosphate - reduced + 1,1-Dichloroethylene => Water + Nicotinamide adenine dinucleotide phosphate + 2,2-Dichloroacetaldehyde
